Causal activity model. Organism: Danio rerio.

1. activity of ppargc1a [mutant phenotype: PMID 35670765]
   is causally upstream of or within aerobic electron transport chain [mutant phenotype: PMID 35670765]

Gene products: ppargc1a

Model: Regulation of mitochondrial respiration enabled by ppargc1a Drer